VPS36: innate immunity interactions
Curated in InnateDB. Organism: Homo sapiens.

- VPS36 interacts with ELAVL1 (physical association; VPS36 rna). anti bait coimmunoprecipitation, epithelial cell, cervical cancer cell line, PMID 19322201